PERK-NRF2 pathway and autophagy
Regulation of autophagy by canonical and non-canonical ER stress responses. Monika Bhardwaj, et al. Semin Cancer Biol. ;66:116-128. PMC7325862, F4

PERK triggers phosphorylation of NRF2 resulting in the translocation of NRF2 from the cytoplasm to the nucleus. Nuclear NRF2 binds with antioxidant response elements (AREs) and permits transcription of cytoprotective and autophagy related genes including p62. NRF2 forms a complex with KEAP1, which limits its access to the nucleus Autophagy cargo receptor p62 competitively binds NRF2 releasing it from KEAP1 inhibition promoting NRF2 stabilization and its translocation to nucleus. NRF2 increases expression of p62 which binds with LC3-II to promote autophagy.

Possible Homo sapiens genes, matched automatically to the figure's text: GABPA, NFE2L2, EIF2AK3, KEAP1, GTF2H1, SQSTM1, KHDRBS1, NUP62, DCTN4, CALCOCO2, DYNLL1, MAP1LC3A
